MNXR205880: reaction in the MetaNetX namespace

Reaction: keratan sulfate II (core 2-linked) [side 1] = keratan sulfate II (core 2-linked) [side 2]
Mass and charge balanced. Transport between compartments.
Compounds:
- keratan sulfate II (core 2-linked) (MNXM1560636; vmhM:ksii_core2), C84H130N7O70S3, charge -9, SMILES CC([O-])=N[C@@H]1[C@H](OC2[C@@H](CO)O[C@H](OC3[C@@H](CO)OC(OC[C@H](N)C(=O)[O-])[C@H](N=C(C)[O-])[C@H]3O)[C@H](O)[C@H]2O)O[C@@H](CO)[C@H](O[C@]2(C(=O)[O-])C[C@H](O)[C@@H](N=C(C)[O-])[C@H]([C@H](OC3O[C@H](CO)[C@H](OC4O[C@@H](CO)[C@H](OC5O[C@H](CO)[C@H](O[C@@H]6O[C@@H](CO)[C@H](OS(=O)(=O)O[C@H]7O[C@H](CO)[C@H](O[C@@H]8O[C@@H](CO)[C@H](OS(=O)(=O)O[C@H]9O[C@H](CO)[C@H](OS(=O)(=O)[O-])[C@H](O)[C@H]9O)[C@@H](O)[C@@H]8N=C(C)[O-])[C@H](O)[C@H]7O)[C@@H](O)[C@@H]6N=C(C)[O-])[C@H](O)[C@H]5O)[C@@H](O)[C@@H]4N=C(C)[O-])[C@H](O)[C@H]3O)[C@H](O)CO)O2)[C@H]1O

The same reaction in each source database:
- VMH KSII_CORE2t: keratan sulfate II (core 2-linked) [Golgi] => keratan sulfate II (core 2-linked) [extracellular]
- VMH KSII_CORE2tly: keratan sulfate II (core 2-linked) [extracellular] => keratan sulfate II (core 2-linked) [lysosome]
